Pathway figure: Diagnostic and therapeutic agents that target alpha-synuclein in Parkinson’s disease
Paper: Diagnostic and therapeutic agents that target alpha-synuclein in Parkinson’s disease. Chukwunonso K. Nwabufo, et al. J Neurol. 2022 Jul 13 ;269(11):5762-5786. PMC9281355, F8a

Caption: Structures of some of the small molecules investigated for inhibiting AS fibrillation or facilitating AS fibril clearance pathway in PD
